A lipid-related gene of Arabidopsis thaliana (LIPID MAPS Proteome Database).

GO process: attachment of GPI anchor to protein (IEA)
GO component: GPI-anchor transamidase complex (IEA)
Domains: GPI transamidase component PIG-T

Together, these records describe AT3G07140, GPI transamidase component Gpi16 subunit family protein (Arabidopsis thaliana).